Organism: Homo sapiens

Regulation collected from pathway and interaction resources:
TGFB2 (Transforming growth factor beta-2 proprotein) activates [this gene product] [CellPhoneDB, CellTalkDB, Cui2007, DIP, DLRP, Fantom5, Guide2Pharma, HPMR, HPRD, NetPath, Ramilowski2015, SIGNOR, SPIKE, STRING, UniProt, Wang, connectomeDB2020, iTALK; PMID 12809600, 11157754, 10519421, 8041735, 9312157, 11, 11278442, 10746731]
TGFB1 (Transforming growth factor beta-1 proprotein) activates [this gene product] [CellPhoneDB, CellTalkDB, Cui2007, DIP, DLRP, Fantom5, Guide2Pharma, HPRD, Lit-BM-17, NetPath, Ramilowski2015, SPIKE, STRING, UniProt, Wang, connectomeDB2020, iTALK; PMID 7935686, 10519421, 11323414, 9312157, 8106553, 11278442]
INHA (Inhibin alpha chain) inhibits (majority of sources) or activates [this gene product] [CellTalkDB, Fantom5, HPMR, HPRD, Ramilowski2015, SIGNOR, STRING, Wang, connectomeDB2020, iTALK; PMID 12493742, 10746731, 11]
TGFBR2 (TGF-beta receptor type-2) activates [this gene product] [CancerCellMap, Cui2007, DIP, HPRD, Lit-BM-17, NetPath, PhosphoPoint, SPIKE, Wang, iPTMnet; PMID 11323414, 12958365, 8106553]
TGFBR1 (TGF-beta receptor type-1) inhibits [this gene product] [NetPath, PhosphoPoint, PhosphoSite, Wang, iPTMnet; PMID 11323414, 22427868]
ACVR2A (Activin receptor type-2A) acts on [this gene product] [HPRD, PhosphoPoint; PMID 10746731]
FGF1 (Fibroblast growth factor 1) acts on [this gene product] [CellTalkDB; PMID 32103204]
INHBA (Inhibin beta A chain) acts on [this gene product] [CellTalkDB, Cellinker, Fantom5, HPRD, Ramilowski2015, connectomeDB2020, iTALK; PMID 10746731]
TGFB3 (Transforming growth factor beta-3 proprotein) activates [this gene product] [CancerCellMap, CellPhoneDB, CellTalkDB, Cui2007, DLRP, Fantom5, Guide2Pharma, HPRD, NetPath, Ramilowski2015, SPIKE, STRING, UniProt, Wang, connectomeDB2020, iTALK; PMID 11382746]
Signalling regulators without a cited paper, each inhibits [this gene product]: BAMBI [Wang]
Signalling regulators without a cited paper, each activates [this gene product]: CCN2 [Wang]
CREB5 (Cyclic AMP-responsive element-binding protein 5) induces transcription of [this gene product] [SIGNOR, TRRUST, DoRothEA confidence D; PMID 21132541]
FOXP3 (Forkhead box protein P3) regulates transcription of [this gene product] [HTRIdb; PMID 20554955]
GATA3 (Trans-acting T-cell-specific transcription factor GATA-3) induces transcription of [this gene product] [ExTRI, NTNU.Curated, PAZAR, TRRUST, DoRothEA confidence A; PMID 24124001]
GFI1B (Zinc finger protein Gfi-1b) induces transcription of [this gene product] [ExTRI, NTNU.Curated, ReMap, DoRothEA confidence D; PMID 20124515]
MYCN (N-myc proto-oncogene protein) represses transcription of [this gene product] [ExTRI, NTNU.Curated; PMID 24216509]
hsa-let-7a targets the mRNA of [this gene product] [miRTarBase; PMID 27223264]
hsa-miR-107 targets the mRNA of [this gene product] [miRTarBase; PMID 34010341]
hsa-miR-21 targets the mRNA of [this gene product] [miRTarBase; PMID 18829576]
hsa-miR-424-5p targets the mRNA of [this gene product] [miRTarBase; PMID 25716682]
Small molecules without a cited paper, each acts on [this gene product]: 444795, 5743 [CancerDrugsDB]
Phosphorylation at Ser831 by TGFBR1 [PhosphoSite]
Binding partners, no direction known: ARRB2 [CancerCellMap, Cui2007, HPRD, NetPath, SPIKE, Wang; PMID 12958365]; ENG [HPRD, InnateDB; PMID 12568406, 16785228]; GIPC1 [Cui2007, DOMINO, HPRD, Lit-BM-17, NetPath, SPIKE, Wang; PMID 11546783]; SDC2 [CancerCellMap, Cui2007, HPRD, NetPath, Wang; PMID 14976204]; [this gene product] [DIP, NetPath; PMID 8041735, 11323414, 11546783, 12958365]

Intercellular roles and location: cell surface, ecm, extracellular, intracellular, ligand, ligand regulator, plasma membrane, plasma membrane transmembrane, receptor, secreted, transmembrane, transmembrane predicted
NetPath pathways: Transforming growth factor beta (TGF-beta) receptor

Target: TGFBR3
Identifier: Q03167
Protein name: Transforming growth factor beta receptor type 3